RAS guanyl-releasing protein 2 (gene RASGRP2, UniProt A6N9I4, BMDBP02818)

Organism: Bos taurus
Type: enzyme
General function: Involved in calcium ion binding
Specific function: Functions as a calcium- and DAG-regulated nucleotide exchange factor specifically activating Rap through the exchange of bound GDP for GTP. May also activates other GTPases such as RRAS, RRAS2, NRAS, KRAS but not HRAS. Functions in aggregation of platelets and adhesion of T-lymphocytes and neutrophils probably through inside-out integrin activation. May function in the muscarinic acetylcholine receptor M1/CHRM1 signaling pathway.

Pathways
Ras Signaling Pathway (SMP0108210)

Associated metabolites
Calcium